A compound

Properties:
- Formula: H2N2O2
- Exact mass: 62.0116
- Mol weight: 62.03

Reactions:
- 2 Hydroxylamine + 2 NAD+ <=> this compound + 2 NADH + 2 H+ (R00023, EC 1.7.1.5)

The compound described above: Hyponitrite
KEGG compound C01818
Also called: Hyponitrous acid

Cross-references:
- CAS: 14448-38-5
- PubChem: 4942
- ChEBI: 14428 18210 24758
- J-GLOBAL: J1.147.143I
